Network view of infected dendritic cells
Aspergillus fumigatus Challenged by Human Dendritic Cells: Metabolic and Regulatory Pathway Responses Testify a Tight Battle. Mugdha Srivastava, et al. Front Cell Infect Microbiol. 2019;9:168. PMC6540932, F6

Network view of infected dendritic cells. Dendritic cell response on A. fumigatus infection at 6 h. The enzymes involved in the metabolic responses are boxed in yellow (shaded floral white color). The unboxed proteins represent the signaling events that take place during the infection of A. fumigatus in dendritic cells.

Candidate Homo sapiens genes, from OCR of the figure and alias matching: NOD1, TLR4, NOD2, TLR3, RNF125, SYK, FFAR4, ISG15, RAC1, RAF1, UBC, ARRB2, TAB1, RELB, SRC, TSC2, MST1, RHEB, MTOR, IL10, ACOX2, IL22, CCL4, IL18, IL12A, CSF3, IFNG, EIF4E, EIF4B, PPARD, SCAP, TLR2, 100187907
